Reaction: a (2E)-8-methylnon-2-enoyl-[acp] + H(+) + NADPH = an 8-methylnonanoyl-[acyl-carrier protein] + NADP(+)
Mass and charge balanced.
Compounds:
- a (2E)-8-methylnon-2-enoyl-[acp] (MNXM1133931; metacycM:8-Methyl-Non-2-enoyl-ACPs), C24H41N3O9PS*2, charge -1, SMILES [*]N[C@@H](COP(=O)([O-])OCC(C)(C)[C@@H](O)C(=O)NCCC(=O)NCCSC(=O)/C=C/CCCCC(C)C)C([*])=O
- H(+) (MNXM1; mnx:PROTON), H, charge 1, SMILES [H+]
- NADPH (MNXM738702; chebi:57783), C21H26N7O17P3, charge -4, SMILES NC(=O)C1=CN([C@@H]2O[C@H](COP(=O)([O-])OP(=O)([O-])OC[C@H]3O[C@@H](N4C=NC5=C4N=CN=C5N)[C@H](OP(=O)([O-])[O-])[C@@H]3O)[C@@H](O)[C@H]2O)C=CC1
- an 8-methylnonanoyl-[acyl-carrier protein] (MNXM1133933; metacycM:8-Methylnonanoyl-ACPs), C24H43N3O9PS*2, charge -1, SMILES [*]N[C@@H](COP(=O)([O-])OCC(C)(C)[C@@H](O)C(=O)NCCC(=O)NCCSC(=O)CCCCCCC(C)C)C([*])=O
- NADP(+) (MNXM5; chebi:58349), C21H25N7O17P3, charge -3, SMILES NC(=O)C1=CC=C[N+]([C@@H]2O[C@H](COP(=O)([O-])OP(=O)([O-])OC[C@H]3O[C@@H](N4C=NC5=C4N=CN=C5N)[C@H](OP(=O)([O-])[O-])[C@@H]3O)[C@@H](O)[C@H]2O)=C1

The same reaction in each source database:
- MetaCyc: an 8-methylnonanoyl-[acyl-carrier protein] + NADP+ <= a (2E)-8-methylnon-2-enoyl-[acp] + NADPH + H+

Names: enoyl-[acyl-carrier-protein] reductase (NADPH, Si-specific); enoyl-[acyl-carrier-protein] reductase
EC numbers: 1.3.1.10 (enoyl-[acyl-carrier-protein] reductase (NADPH, Si-specific)); 1.3.1.104 (enoyl-[acyl-carrier-protein] reductase)
Source identifiers: MetaCyc RXN-21689
MetaNetX MNXR193335
